Model demonstrating CREM A activation by cAMP pathway and subsequent binding on the CRE site of the SYK promoter to result in downregulating SYK expression in normal T cells
Cyclic adenosine 5’-monophosphate response element modulator α suppresses spleen tyrosine kinase expression in normal but not in SLE T cells. Debjani Ghosh, et al. Arthritis Rheum. ;64(3):799-807. PMC3250560, Figure 6

Model demonstrating CREM α activation by cAMP pathway and subsequent binding on the CRE site of the SYK promoter to result in downregulating SYK expression in normal T cells. In SLE T cells hypoacetylated SYK promoter inhibits CREM α binding on the CRE site and CREM α-mediated suppression of SYK gene expression.

Automatic matches of the figure's words to Homo sapiens gene names (unchecked): ADCY7, SYK, ADCY10, ADCY9, ADCY2, ADCY6, ADCY4, ADCY8, ADCY5, ADCY3, ADCY1
